EC 3.6.4.B10: chaperonin ATPase (protein-folding, protecting from aggregation, protein stabilizing) (BRENDA) (part 4 of 5)
Reaction: ATP + H2O = ADP + phosphate

Protein in Thermochaetoides thermophila: studied in [Yamamoto 2017]
Natural substrates and products in Thermochaetoides thermophila: ATP + H2O -> ADP + phosphate [Yamamoto 2017]
Substrates and products in Thermochaetoides thermophila: ATP-dependent conformational change starts with the high-affinity hemisphere and progresses to the low-affinity hemisphere of the enzyme complex. CtCCT is immobilized on a Strep-Tactin column and acid-denatured actin and tubulin are applied to it. CtCCT is eluted by D-desthiobiotin, CtCCT binds to denatured actin and tubulin. Detailed analysis of ATP-induced conformational change in recombinant CCT using diffracted X-ray tracking, overview [Yamamoto 2017]
Metals and ions in Thermochaetoides thermophila: Mg2+ (required) [Yamamoto 2017]
Function in Thermochaetoides thermophila: evolution (chaperonins are subdivided into two families, group I and group II chaperonins) [Yamamoto 2017]; protein-folding mechanism mediated by group II chaperonins, overview. Asymmetry in the function and dynamics is shown by the cytosolic group II chaperonin CCT/TRiC. CtCCT subunits had similar characteristics in the ATP-binding pocket [Yamamoto 2017]; physiological function (the eukaryotic group II chaperonin, the chaperonin-containing t-complex polypeptide 1 (CCT), plays an important role in cytosolic proteostasis. About 10% of cytosolic proteins interact with CCT during their folding process. Expression of CCT is not induced by stress conditions, but it seems to be required for folding newly synthesized polypeptides. Despite its substrate specificity, CCT is absolutely required for folding many essential proteins, including cytoskeletal proteins such as tubulin and actin, as well as cell cycle regulators, such as CDC20 and CDH1) [Yamamoto 2017]
Expression in Thermochaetoides thermophila: expression of CCT is not induced by stress conditions [Yamamoto 2017]
Localisation in Thermochaetoides thermophila: cytosol [Yamamoto 2017]
Source tissue in Thermochaetoides thermophila: thermophilic fungus, Chaetomium thermophilum, thrives optimally at 50-55°C [Yamamoto 2017]
Variants in Thermochaetoides thermophila: generation of CtCCT variants containing ATPase-deficient subunits. Removal of all surface exposed cysteine residues for diffracted X-ray tracking experiment, and addition of cysteine residues at the tip of helical protrusions of selected two subunits. Gold nanocrystals are attached onto CtCCTs via gold-thiol bonds and applied for the analysis by diffracted X-ray tracking. Irrespective of the locations of cysteines, ATP binding induces tilting motion followed by rotational motion in the CtCCT molecule, like the archaeal group II chaperonins. When gold nanocrystals are attached onto two subunits in the high ATPase activity hemisphere, the CtCCT complex exhibits a fairly rapid response to the motion. In contrast, the response of CtCCT, which has gold nanocrystals attached to the low-activity hemisphere, is slow. Change from an open to a closed state using caged-ATP, which is a derivative of ATP that is inactive and does not bind to the ATP binding site of the chaperonin [Yamamoto 2017]
Subunits in Thermochaetoides thermophila: heterohexadecamer (CCT is composed of 8 different paralogous subunits, two octamers form a ring structure, a complicated structure) [Yamamoto 2017]; CCT is composed of 8 different paralogue subunits. They are designated CCT1, CCT2, CCT3, CCT4 CCT5, CCT6, CCT7 and CCT8. They are also named CCTalpha, CCTbeta, CCTgamma, CCTdelta, CCTepsilon, CCTzeta, CCTeta, and CCTtheta. CCT subunits share a high amino acid similarity in the phosphate binding loop and the catalytic site but have a low amino acid sequence similarity in the nucleotide binding site, and they may generate variation in ATP binding and hydrolysis capability [Yamamoto 2017]
Molecular weight in Thermochaetoides thermophila: 950000 Da (purified recombinant CCT complex, about, sequence calculation) [Yamamoto 2017]; 970000 Da (purified recombinant CCT complex, about, gel filtration) [Yamamoto 2017]
pH optimum in Thermochaetoides thermophila: 7.4-7.5 (assay at) [Yamamoto 2017]
Temperature optimum in Thermochaetoides thermophila: 35 °C (assay at) [Yamamoto 2017]
Crystal structure in Thermochaetoides thermophila: recombinant enzyme, removal of all surface exposed cysteine residues for diffracted X-ray tracking experiment, and addition of cysteine residues at the tip of helical protrusions of selected two subunits. Gold nanocrystals are attached onto CtCCTs via gold-thiol bonds and applied for the analysis by diffracted X-ray tracking [Yamamoto 2017]
Cloning in Thermochaetoides thermophila: genes cct1-8, recombinant overexpression of Strep-tagged wild-type and mutant CCT complexes in Escherichia coli strain BL21 Star(DE3)pRARE [Yamamoto 2017]
Purification in Thermochaetoides thermophila: recombinant Strep-tagged wild-type and mutant CCT complexes from Escherichia coli strain BL21 Star(DE3)pRARE by affinity and anion exchange chromatography, and gel filtration [Yamamoto 2017]
Names used in Thermochaetoides thermophila: CCT [Yamamoto 2017]; chaperonin-containing t-complex polypeptide 1 [Yamamoto 2017]; CtCCT [Yamamoto 2017]; eukaryotic group II chaperonin [Yamamoto 2017]; group II chaperonin CCT/TRiC [Yamamoto 2017]; TCP-1 ring complex [Yamamoto 2017]; TriC [Yamamoto 2017]

Protein in Mus musculus: Tcp1 (P11983), Cct2 (P80314), Cct3 (P80318), Cct4 (P80315), Cct5 (P80316), Cct6a (P80317), Cct7 (P80313), Cct8 (P42932) (genes CCT1-8 encoding subunits TCP-1-alpha, TCP-1-beta, TCP-1-gamma, TCP-1-delta, TCP-1-epsilon, TCP-1-zeta, TCP-1-eta, and TCP-1-theta) [Willison 2018, Kim 2015]
Natural substrates and products in Mus musculus: ATP + H2O -> ADP + phosphate [Willison 2018]
Metals and ions in Mus musculus: Mg2+ (required) [Willison 2018, Kim 2015]
KM in Mus musculus: chaperonins are machines driven by cycles of ATP binding and hydrolysis, and they all show strong interring negative cooperativity, meaning that the rings are generally in alternative states. Binding cooperativity is positive when the presence of an already bound ligand enhances the binding of another to the macromolecule. Within the CCT rings, there is weak positive cooperativity which may be concerted or sequential, and this aspect of the cooperativity effect is very difficult to distinguish kinetically using Hill coefficients of ATPase kinetics [Willison 2018]
Function in Mus musculus: evolution (co-evolution of CCT and the eukaryotic cytoskeleton, overview) [Willison 2018]; metabolism (CCT-actin system, overview) [Willison 2018]; structure and evolution of eukaryotic chaperonin-containing TCP-1 and its mechanism that folds actin into a protein spring, overview. CCT protein recognition sequences and structure [Willison 2018]; physiological function (subunits CCT1, CCT3, CCT4 and CCT8 are all essential for spermatogenesis. The CCT3/gamma domain in FAB1p is involved in autophagy) [Willison 2018]; metabolism (Vaccinia-related kinase 2 controls the stability of the eukaryotic chaperonin TRiC/CCT by inhibiting the deubiquitinating enzyme USP25. VRK2 function in the negative regulation of TRiC) [Kim 2015]; physiological function (TRiC directly interacts with heat shock factor protein 1 (HSF1) and represses its transcriptional activity) [Kim 2015]
Localisation in Mus musculus: cytosol [Willison 2018]
Source tissue in Mus musculus: testis [Willison 2018]
Post-translational modification in Mus musculus: ubiquitination (VRK2 is important for the eukaryotic chaperonin TRiC protein degradation pathway and is involved in polyQ protein aggregation. Ubiquitin-specific protease 25 (USP25) is a VRK2 substrate that acts on TRiC deubiquitination. USP25 deubiquitinates TRiC subunit CCT4. TRiC ubiquitination is induced by inhibition of USP25 and E3 ligase COP1 is recruited. Subsequently, TRiC protein levels are decreased. USP25 knockdown enhances CCT4 polyubiquitination and reduces CCT4 protein levels) [Kim 2015]
pH optimum in Mus musculus: 7.5 (assay at) [Kim 2015]
Temperature optimum in Mus musculus: 30 °C (assay at) [Kim 2015]
Stability in Mus musculus: Vaccinia-related kinase 2 controls the stability of the eukaryotic chaperonin TRiC/CCT by inhibiting the deubiquitinating enzyme USP25 [Kim 2015]
Crystal structure in Mus musculus: homology model of the FAB1 apical domain and the top scoring model was with the 2.2 A resolution mouse CCTgamma apical domain template, PDB ID 1GML [Willison 2018]
Cloning in Mus musculus: gene CCT1-8, cloning of mouse testis CCT genes [Willison 2018]; quantitative real-time reverse transcription-PCR expression analysis [Kim 2015]
Names used in Mus musculus: CCT [Willison 2018]; CCT ATPase [Willison 2018]; CCT/TRiC [Willison 2018]; eukaryotic chaperonin [Willison 2018]; TCP-1 [Willison 2018, Kim 2015]; chaperonin TRiC/CCT [Kim 2015]; TriC [Kim 2015]

Protein in Danio rerio: Q9PW76, cct2 (Q6PBW6), Q7T2P2, Q6P123, cct5 (Q6NVI6), E9QGU4, B3DKJ0, A0A0R4IJT8 (genes CCT1-5, 6a, 7, and 8 encoding subunits CCT-alpha (TCP-1 protein), CCT-beta, CCT-gamma, CCT-delta, CCT-epsilon, CCT-zeta, CCT-eta, and CCT-theta) [Willison 2018, BRENDA reference 756400]
Natural substrates and products in Danio rerio: ATP + H2O -> ADP + phosphate [Willison 2018]
Metals and ions in Danio rerio: Mg2+ (required) [Willison 2018]
KM in Danio rerio: chaperonins are machines driven by cycles of ATP binding and hydrolysis, and they all show strong interring negative cooperativity, meaning that the rings are generally in alternative states. Binding cooperativity is positive when the presence of an already bound ligand enhances the binding of another to the macromolecule. Within the CCT rings, there is weak positive cooperativity which may be concerted or sequential, and this aspect of the cooperativity effect is very difficult to distinguish kinetically using Hill coefficients of ATPase kinetics [Willison 2018]
Function in Danio rerio: evolution (three BBS proteins which have homology to chaperonins, BBS6, BBS10 and BBS12, and a sub-complex of CCT proteins (CCT1, 2, 3, 4, 5 and 8) mediate the association of two beta-propeller domain-containing proteins, BBS7 and BBS2, during the assembly process of the BBSome. BBS6, -10 and -12 are vertebrate-specific proteins and it may be an evolutionary connection that one of the two absent CCT subunits in the BBS-CCT complex, CCT6, has a vertebrate-specific isoform, CCT6B, which is abundant in testis CCT. CCT6 self-interacts across the CCT rings which probably permits isoform interchange, and therefore, it is possible that one of the BBS subunits has hijacked this mechanism and is able to slot into the CCT6 position in the CCT ring system. Co-evolution of CCT and the eukaryotic cytoskeleton, overview) [Willison 2018]; malfunction (knockdown of cct1 and cct2 in zebrafish leads to BBS-like phenotypes) [Willison 2018]; metabolism (CCT-actin system, overview) [Willison 2018]; structure and evolution of eukaryotic chaperonin-containing TCP-1 and its mechanism that folds actin into a protein spring, overview [Willison 2018]; physiological function (subunit CCT5 is involved in thin filament assembly at the sarcomere Z-disk. Three BBS proteins which have homology to chaperonins, BBS6, BBS10 and BBS12, and a sub-complex of CCT proteins (CCT1, 2, 3, 4, 5 and 8) mediate the association of two beta-propeller domain-containing proteins, BBS7 and BBS2, during the assembly process of the BBSome. BBS6, -10 and -12 are vertebrate-specific proteins and it may be an evolutionary connection that one of the two absent CCT subunits in the BBS-CCT complex, CCT6, has a vertebrate-specific isoform, CCT6B, which is abundant in testis CCT. CCT6 self-interacts across the CCT rings which probably permits isoform interchange, and therefore, it is possible that one of the BBS subunits has hijacked this mechanism and is able to slot into the CCT6 position in the CCT ring system) [Willison 2018]; malfunction (in zebrafish, TRiC loss causes specific defects in sarcomere and neurite formation. A missense mutation in the CCT5 subunit of TRiC leads to skeletal muscle defects, mutant cct5tf212b. Loss of individual subunits abolishes Z-disk localization. Expression of GFP-tagged subunit CCT3 in the musculature significantly ameliorates the muscle integrity deficits of transgenic cct3sa1761 homozygotes, as evaluated by birefringence analysis, indicating that the fusion protein is functional and integrated normally into TRiC. All cct mutants show retina degeneration, except for cct5tf212b, phenotypes, overview) [BRENDA reference 756400]
Function in Danio rerio: physiological function (the TCP-1 ring complex (TRiC) is a multi-subunit group II chaperonin that assists nascent or misfolded proteins to attain their native conformation in an ATP-dependent manner. Zebrafish chaperonin TRiC has a specific role in the biogenesis of skeletal muscle alpha-actin during sarcomere assembly in myofibers. TRiC only enhances the folding of skeletal alpha-actin at the sarcomeric Z-disk. ATP binding by subunit CCT5 is required for folding of alpha-actin, but probably not tubulin. TRiC function is required for myopathic actin to form rods in nemaline myopathy. TRiC causes aggregation of myopathic alpha-actin mutant variants in nemaline myopathy. ATP Binding by CCT5 is specific for skeletal muscle alpha-actin but not tubulin processing. TRiC function is required for nemaline rod formation resulting from the expression of disease-causing skeletal muscle alpha-actin variants) [BRENDA reference 756400]
Localisation in Danio rerio: cytosol [Willison 2018]; myofibril [Willison 2018, BRENDA reference 756400]; sarcomere [Willison 2018, BRENDA reference 756400]
Source tissue in Danio rerio: skeletal muscle [Willison 2018, BRENDA reference 756400]; testis [Willison 2018]
Variants in Danio rerio: a missense mutation in cct5 causes muscle impairment within cct5tf212b, mapping of tf212b links the phenotype-causing mutation to the gene encoding the TRiC subunit Cct5 on chromosome 24, severe reduction in the amount of myofibrils. Knockdown of cct5 by two independent morpholinos, both validated for their functionality, results in a reduction of birefringence comparable with cct5tf212b homozygotes. A second mutant allele of cct5, cct5hi2972Tg, carries a single retroviral insertion in cct5 and fails to complement the bire-fringence reduction of cct5tf212b. In addition, both cct5 mutants are significantly ameliorated by injection of full-length cct5 mRNA, confirming that the phenotype-causing mutation of cct5tf212b resides within cct5. In addition to the trunk muscle, the head musculature of cct5tf212b mutants is also affected. Mutations in other TRiC subunits, e.g. CCT3 or CCT4, also cause impaired myofibril assembly. Mutants cct3sa1761 and cct4x0114 null develop into relatively normal larvae that exhibit skeletal muscle defects grossly similar to the other cct mutants [BRENDA reference 756400]
Names used in Danio rerio: CCT [Willison 2018, BRENDA reference 756400]; CCT ATPase [Willison 2018]; CCT/TRiC [Willison 2018]; eukaryotic chaperonin [Willison 2018]; TCP-1 [Willison 2018]; TriC [BRENDA reference 756400]

Protein in Glaciozyma antarctica: A0A1S6LQX4, A0A1S6LQU3, A0A1S6LQU0, A0A1S6LQU6, A0A1S6LQU1, A0A1S6LQU9, A0A1S6LQW6, A0A1S6LQW7 (genes encoding subunits CCT-alpha, CCT-beta, CCT-gamma, CCT-delta, CCT-epsilon, CCT-zeta-1, CCT-eta, and CCT-theta) [Yusof 2019]
Natural substrates and products in Glaciozyma antarctica: ATP + H2O -> ADP + phosphate [Yusof 2019]
Substrates and products in Glaciozyma antarctica: GaTRiC acts a chaperonin mediating folding of denatured luciferase to the functional stage [Yusof 2019]
Metals and ions in Glaciozyma antarctica: Mg2+ (required) [Yusof 2019]
Function in Glaciozyma antarctica: malfunction (three categories of residue substitutions are found in alpha, beta, and gamma subunits: (i) bulky/polar side chains to alanine or valine, (ii) charged residues to alanine, and (iii) isoleucine to valine that is expected to increase intramolecular flexibility within the GaTRiC. The residue substitutions observed in the built structures possibly affect the hydrophobic, hydrogen bonds, and ionic and aromatic interactions which lead to an increase in structural flexibility) [Yusof 2019]; structure-functional analysis, the three-dimensional structure of GaTRiC is modeled using the Saccharomyces cerevisiae TRiC structure (PDB ID 4V81) as template. Determination of ionic interactions of GaTRiC residues [Yusof 2019]; physiological function (the chaperonin containing t-complex polypeptide-1 which is also known as TRiC plays a central role in cellular homeostasis by facilitating the folding of approximately 10% or more of newly synthesized proteins which include tubulins, actins, luciferin, Von Hippel-Lindau disease tumor suppressor (VHL), histone deacetylase 3, and other client proteins. Enzyme GaTRiC is important in cell regulation) [Yusof 2019]
Source tissue in Glaciozyma antarctica: GaTRiC is consistently expressed at all temperatures [Yusof 2019]
Variants in Glaciozyma antarctica: three categories of residue substitutions are found in alpha, beta, and gamma subunits: (i) bulky/polar side chains to alanine or valine, (ii) charged residues to alanine, and (iii) isoleucine to valine that is expected to increase intramolecular flexibility within the GaTRiC [Yusof 2019]
Subunits in Glaciozyma antarctica: heterohexadecamer (TRiC forms a high molecular weight heterohexadecamer, comprised of two eight-membered rings) [Yusof 2019]
pH optimum in Glaciozyma antarctica: 8 (refolding/ATPase assay at) [Yusof 2019]
Temperature optimum in Glaciozyma antarctica: 4 °C (refolding/ATPase) [Yusof 2019]
Temperature range in Glaciozyma antarctica: 30 °C (activity range, profile overview) [Yusof 2019]
Cloning in Glaciozyma antarctica: genes encoding subunits CCT-alpha, CCT-beta, CCT-gamma, CCT-delta, CCT-epsilon, CCT-zeta-1, CCT-eta, and CCT-theta, DNA and amino acid sequence determination, sequences comparisons, quantitative real-time PCR expression analysis at different temperatures, overview. GaTRiC subunits are constitutively expressed at all temperatures with the exception of GaTRiCbeta subunit at 20°C reaching 4.5fold expression compared to optimal growth at 12°C [Yusof 2019]
Purification in Glaciozyma antarctica: native enzyme by anion exchange chromatography and gel filtration [Yusof 2019]
Names used in Glaciozyma antarctica: CCT [Yusof 2019]; chaperonin containing t-complex polypeptide-1 [Yusof 2019]; GaTRiC [Yusof 2019]; T-complex protein 1 [Yusof 2019]; TriC [Yusof 2019]

Protein in Pyrococcus horikoshii: ths (O57762) [Okochi 2004, Kim 2009]
Substrates and products in Pyrococcus horikoshii: ATP + H2O -> ADP + phosphate (the enzyme exists as a homooligomer in a double-ring structure, which captures non-native proteins in a central cavity to promote correct folding in an ATP-dependent manner. It protects the citrate synthase of a porcine heart from thermal aggregation at 45°C, and does the same on the isopropylmalate dehydrogenase of Thermus thermophilus HB8, at 90°C. It enhances the refolding of green fluorescent protein, which has been unfolded by low pH, in an ATP-dependent manner. It is not effective in the refolding of isopropylmalate dehydrogenase, the refolding efficiency is enhanced by the cooperation of the enzyme with Pyrococcus prefoldin) [Okochi 2004]; ATP + H2O activity of the enzyme as a molecular chaperone is examined using hyperthermophilic inorganic phosphatase from as a model substrate. The enzyme protected the inorganic phosphatase from thermal inactivation at 85°C and 110°C; products: ADP + phosphate [Kim 2009]
Metals and ions in Pyrococcus horikoshii: Mg2+ with the addition of Mg2+ ion protection activity on inorganic phosphatase from thermal inactivation at 85°C and 110°C increases 2fold compared with the addition of enzyme alone [Kim 2009]
Activators (+) in Pyrococcus horikoshii: prefoldin (the enzyme is not effective in the refolding of isopropylmalate dehydrogenase, the refolding efficiency is enhanced by the cooperation of the enzyme with Pyrococcus prefoldin) [Okochi 2004]
Subunits in Pyrococcus horikoshii: hexadecamer (homooligomer, double-ring structure) [Okochi 2004]; x * 59600, SDS-PAGE [Kim 2009]
Molecular weight in Pyrococcus horikoshii: 59600 SDS-PAGE [Kim 2009]
Temperature optimum in Pyrococcus horikoshii: 90 °C [Okochi 2004]; 85 assay at [Kim 2009]
Temperature range in Pyrococcus horikoshii: 70-95 °C (70°C: about 70% of maximal activity, 95°C: about 50% of maximal activity) [Okochi 2004]
Cloning in Pyrococcus horikoshii: expression in Escherichia coli [Okochi 2004]; the chaperonin gene PhCpn is amplified by PCR from the genomic DNA, subcloned into pET21a vector, and expressed in three Escherichia coli host cells such as BL21, Rosetta, and Codonplus (DE3)DE3. Among these host cells, Escherichia coli Rosetta shows the highest expression level of recombinant PhCpn at induction with 1 mM isopropyl beta-D-thiogalactoside [Kim 2009]
Purification in Pyrococcus horikoshii: the recombinant enzyme is purified to 91% by heat-shock treatment and anion-exchange chromatography [Kim 2009]
Names used in Pyrococcus horikoshii: group II chaperonin (Pyrococcus species contain only one chaperonin gene per whole genome) [Okochi 2004]; PhCPN [Okochi 2004, Kim 2009]; PhCPN (Pyrococcus species contain only one chaperonin gene per whole genome) [Okochi 2004]; More ordered locus name: PH0017 [Kim 2009]
pH Optimum in Pyrococcus horikoshii: 7.5 assay at [Kim 2009]

Protein in Caenorhabditis elegans: cct-1 (P41988), cct-2 (P47207), cct-3 (Q9N4J8), cct-4 (P47208), cct-5 (P47209), cct-6 (P46550), cct-7 (Q9TZS5), cct-8 (Q9N358) (genes cct-1 to cct-8 encoding subunits TCP-1-alpha, TCP-1-beta, TCP-1-gamma, TCP-1-delta, TCP-1-epsilon, TCP-1-zeta, TCP-1-eta, and TCP-1-theta) [Willison 2018]
Natural substrates and products in Caenorhabditis elegans: ATP + H2O -> ADP + phosphate [Willison 2018]
Cofactors in Caenorhabditis elegans: phosducin III [Willison 2018]
Metals and ions in Caenorhabditis elegans: Mg2+ (required) [Willison 2018]
KM in Caenorhabditis elegans: chaperonins are machines driven by cycles of ATP binding and hydrolysis, and they all show strong interring negative cooperativity, meaning that the rings are generally in alternative states. Binding cooperativity is positive when the presence of an already bound ligand enhances the binding of another to the macromolecule. Within the CCT rings, there is weak positive cooperativity which may be concerted or sequential, and this aspect of the cooperativity effect is very difficult to distinguish kinetically using Hill coefficients of ATPase kinetics [Willison 2018]
Function in Caenorhabditis elegans: evolution (co-evolution of CCT and the eukaryotic cytoskeleton, overview) [Willison 2018]; malfunction (deletion of the phosducin III gene causes embryo division arrest with astral microtubule defects) [Willison 2018]; structure and evolution of eukaryotic chaperonin-containing TCP-1 and its mechanism that folds actin into a protein spring, overview [Willison 2018]; physiological function (the enzyme is involved in invasion and lifespan extension) [Willison 2018]
Localisation in Caenorhabditis elegans: basement membrane [Willison 2018]; cytosol [Willison 2018]; microvillus [Willison 2018]
Source tissue in Caenorhabditis elegans: intestinal epithelium [Willison 2018]
Names used in Caenorhabditis elegans: CCT [Willison 2018]; CCT ATPase [Willison 2018]; CCT/TRiC [Willison 2018]; eukaryotic chaperonin [Willison 2018]; TCP-1 [Willison 2018]

Protein in Thermoplasma acidophilum: thsA (P48424), thsB (P48425) (thsA (P48424): alpha-subunit; thsB (P48425): beta-subunit) [Jayasinghe 2012, Skjaerven 2015]; studied in [Lopez 2015]
Natural substrates and products in Thermoplasma acidophilum: ATP + H2O -> ADP + phosphate [Jayasinghe 2012, Lopez 2015]
Substrates and products in Thermoplasma acidophilum: ATP + H2O -> ADP + phosphate (nucleotide binding structure and conformational changes, overview) [Lopez 2015]
Metals and ions in Thermoplasma acidophilum: Mg2+ (required) [Jayasinghe 2012, Lopez 2015]
Function in Thermoplasma acidophilum: evolution (the enzyme belongs to the group II chaperonins, which are found in archaeal (thermosome of Thermoplasma acidophilum) and in eukaryotic (chaperonin-containing TCP-1 or CCT) species, have eight or nine subunits per ring made of two (thermosome) or eight (CCT) types of subunits. Subunit heterogeneity in group II chaperonins, found primarily within the apical domains, has important consequences for the functional specialization of ring components, role of heterogeneity in subunit dynamics. Nonconservation of intra-ring cooperativity among chaperonin classes, overview) [Jayasinghe 2012]; three-dimensional structures of nucleotide states of thermosome and allosteric communications within the archaeal chaperonin thermosome, open and closed states and transitional conformation changes, computational analysis, overview [Jayasinghe 2012]; physiological function (chaperonins are molecular machines that use ATP-driven cycles to assist misfolded substrate proteins to reach the native state. During the functional cycle, these machines adopt distinct nucleotide-dependent conformational states, which reflect large-scale allosteric changes in individual subunits. Archaeal and eukaryotic chaperonins undergo sequential subunit motions, analysis of the mode of action and mechanism. The thermosome double-ring structure has large contribution from higher-frequency modes) [Jayasinghe 2012]; evolution (the enzyme belongs to the group II chaperonins, group II consists of the archaeal (thermosomes) and eukaryotic cytosolic variants (CCT or TRiC). The structure is more complex for group II chaperonins compared to group I chaperonins, EC 3.6.4.9. Evolution of group II chaperonins via rapid multiple gene duplication, folding mechanism, phylogenetic analyses) [Skjaerven 2015]; group II chaperonins cycle between an open, substrate-receptive conformation and a closed, substrate-trapping conformation, structure modeling, detailed overview [Skjaerven 2015]; mechanisms and the structure-function relationships in the complex protein systems, structural dynamics, allostery, and associated conformational rearrangements, overview. Group II chaperonins cycle between an open, substrate-receptive conformation and a closed, substrate-trapping conformation, structure modeling, detailed overview [Skjaerven 2015]; physiological function (chaperonins have elaborate allosteric mechanisms to regulate their functional cycle. Long-range negative cooperativity between the two rings ensures alternation of the folding chambers. No Positive intra-ring cooperativity in group II enzymes. Thermosomes use a non-specific, hydrophobic-based substrate recognition mechanism involving the helical protrusion, release of trapped substrate after closure of the chaperonin cavity) [Skjaerven 2015]
Function in Thermoplasma acidophilum: evolution (the enzyme belongs to the archetypal group II chaperonins. Group II chaperonins are found in archaea and the eukaryotic cytosol. They consist of two stacked rings, each composed of eight 50- to 60-kDa subunits, but do not have an obligate co-chaperone in the same manner as the group I chaperonins. Rather, they contain a built-in lid that closes the folding chamber and are thus competent to fold substrates in vitro without the assistance of accessory proteins. Group II chaperonins appear to be at the heart of a complex network of co-chaperones. The eukaryotic group II chaperonin, i.e. TRiC/CCT, differs from its simpler archaeal homologues in that it is composed of eight paralogous subunits, while in eukaryotic chaperonin, TRiC/CCT, each ring contains eight distinct, paralogous subunits occupying fixed positions in the complex) [Lopez 2015]; enzyme structure and architecture comparisons and modeling, structure-function analysis of group II chaperonins, ATP-driven conformational cycle of the group II chaperonin, overview [Lopez 2015]
Localisation in Thermoplasma acidophilum: cytosol [Skjaerven 2015, Lopez 2015]
Names used in Thermoplasma acidophilum: thermosome [Jayasinghe 2012, Skjaerven 2015]; alpha/beta-thermosome [Lopez 2015]

Protein in Pyrococcus furiosus: studied in [Hongo 2012]
Natural substrates and products in Pyrococcus furiosus: ATP + H2O -> ADP + phosphate [Hongo 2012]
Substrates and products in Pyrococcus furiosus: group II chaperonin CPN accomplishes the precise folding of Pyrococcus furiosus citrate synthase and Aequorea enhanced green fluorescence protein in an ATP-dependent manner. Both prefoldin and chaperonin CPN interact with Pyrococcus furiosus citrate synthase and Aequorea enhanced green fluorescence protein refolding intermediates. Effects on the refolding reaction vary from passive effects such as ATP-dependent binding and release of CPN towards GFP protein and binding which leads to folding arrest, prefoldin towards GFP protein, to active effects such as net increase in thermal stability, CPN towards citrate synthase to an active improvement in refolding yield, prefoldin towards citrate synthase. PfuCPN cannot assist the refolding of Pyrococcus furiosus citrate synthase, but may contribute to maintaining its active form, while prefolding facilitates the refolding of Pyrococcus furiosus citrate synthase [Hongo 2012]
Metals and ions in Pyrococcus furiosus: Co2+ (activates) [Hongo 2012]; Mn2+ (activates) [Hongo 2012]; no activity with Mg2+ [Hongo 2012]
Activators (+) in Pyrococcus furiosus: prefoldin (a molecular chaperone that can stabilize tentatively nascent polypeptide chains or non-native forms of mainly cytoskeletal proteins, which are subsequently delivered to group II chaperonin to accomplish their precise folding, effects of Pyrococcus furiosus prefoldin on the refolding reactions of Pyrococcus furiosus citrate synthase and Aequorea enhanced green fluorescence protein differ in the presence or absence of Pyrococcus furiosus chaperonin, PfuCPN. Both prefoldin and chaperonin CPN interact with Pyrococcus furiosus citrate synthase and Aequorea enhanced green fluorescence protein refolding intermediates. Recombinant expression of prefoldin in Escherichia coli) [Hongo 2012]
Inhibitors (-) in Pyrococcus furiosus: prefoldin (inhibits the GFP protein refolding by interacting with intermediates) [Hongo 2012]
Function in Pyrococcus furiosus: evolution (the enzyme belongs to the group II chaperonins) [Hongo 2012]; physiological function (prefoldin is a molecular chaperone that can stabilize tentatively nascent polypeptide chains or non-native forms of mainly cytoskeletal proteins, which are subsequently delivered to group II chaperonin to accomplish their precise folding, active and passive effects of Pyrococcus furiosus prefoldin on the refolding reactions of Pyrococcus furiosus citrate synthase and Aequorea enhanced green fluorescence protein differ in the presence or absence of Pyrococcus furiosus chaperonin, PfuCPN) [Hongo 2012]
Localisation in Pyrococcus furiosus: cytosol [Hongo 2012]
Subunits in Pyrococcus furiosus: oligomer [Hongo 2012]
pH optimum in Pyrococcus furiosus: 7.1 (assay at) [Hongo 2012]
Temperature optimum in Pyrococcus furiosus: 60 °C (assay at) [Hongo 2012]
Cloning in Pyrococcus furiosus: recombinant expression of enzyme CPN in Escherichia coli strain BLR(DE3)/pET23a [Hongo 2012]
Purification in Pyrococcus furiosus: recombinant enzyme CPN from Escherichia coli strain BLR(DE3)/pET23a by heat treatment for 15 min at 90°C, anion exchange chromatography, ultrafiltration, and gel filtration [Hongo 2012]
Names used in Pyrococcus furiosus: PfCPN [Hongo 2012]

References:
[Okochi 2004] Okochi, M.; Matsuzaki, H.; Nomura, T.; Ishii, N.; Yohda, M. Molecular characterization of the group II chaperonin from the hyperthermophilic archaeum Pyrococcus horikoshii OT3 (2004), Extremophiles, 9, 127-134.
[Jayasinghe 2012] Jayasinghe, M.; Shrestha, P.; Wu, X.; Tehver, R.; Stan, G. Weak intra-ring allosteric communications of the archaeal chaperonin thermosome revealed by normal mode analysis (2012), Biophys. J., 103, 1285-1295.
[Skjaerven 2015] Skjaerven, L.; Cuellar, J.; Martinez, A.; Valpuesta, J.M. Dynamics, flexibility, and allostery in molecular chaperonins (2015), FEBS Lett., 589, 2522-2532.
[Hongo 2012] Hongo, K.; Itai, H.; Mizobata, T.; Kawata, Y. Varied effects of Pyrococcus furiosus prefoldin and P. furiosus chaperonin on the refolding reactions of substrate proteins (2012), J. Biochem., 151, 383-390.
[Lopez 2015] Lopez, T.; Dalton, K.; Frydman, J. The mechanism and function of group II chaperonins (2015), J. Mol. Biol., 427, 2919-2930.
[Kim 2009] Kim, J.; Shin, E.; Jeon, S.; Kim, Y.; Kim, P.; Lee, C.; Nam, S. Overexpression, purification, and functional characterization of the group II chaperonin from the hyperthermophilic archaeum Pyrococcus horikoshii OT3 (2009), Biotechnol. Bioprocess Eng., 14, 551-558 .
[Willison 2018] Willison, K.R. The structure and evolution of eukaryotic chaperonin-containing TCP-1 and its mechanism that folds actin into a protein spring (2018), Biochem. J., 475, 3009-3034 .
[BRENDA reference 756400] BRENDA reference 756400 
[Yusof 2019] Yusof, N.A.; Kamaruddin, S.; Abu Bakar, F.D.; Mahadi, N.M.; Abdul Murad, A.M. Structural and functional insights into TRiC chaperonin from a psychrophilic yeast, Glaciozyma antarctica (2019), Cell Stress Chaperones, 24, 351-368 .
[Kim 2015] Kim, S.; Lee, D.; Lee, J.; Song, H.; Kim, H.J.; Kim, K.T. Vaccinia-related kinase 2 controls the stability of the eukaryotic chaperonin TRiC/CCT by inhibiting the deubiquitinating enzyme USP25 (2015), Mol. Cell. Biol., 35, 1754-1762 .
[Yamamoto 2017] Yamamoto, Y.Y.; Uno, Y.; Sha, E.; Ikegami, K.; Ishii, N.; Dohmae, N.; Sekiguchi, H.; Sasaki, Y.C.; Yohda, M. Asymmetry in the function and dynamics of the cytosolic group II chaperonin CCT/TRiC (2017), PLoS ONE, 12, e0176054 .